A KEGG reference pathway (all organisms)

Interactions and regulation
* Key: -> activation, -| inhibition, => induced expression, =| repressed expression, --- binding, -+- dissociation, ..> indirect effect, -/- lost interaction, ... state change.
* Thromboxane A2 -> TBXA2R
* TBXA2R -> GNA13; GNAQ
* GNA13 -> ARHGEF1/ARHGEF12
* ARHGEF1/ARHGEF12 -> RHOA
* RHOA -> ROCK1/ROCK2
* ROCK1/ROCK2 -> PPP1C/PPP1R12A (phosphorylation)
* PPP1C/PPP1R12A -> MYL12 (dephosphorylation)
* GNAQ -> PLCB
* PLCB -> D-myo-Inositol 1,4,5-trisphosphate; Diacylglycerol
* D-myo-Inositol 1,4,5-trisphosphate -> ITPR1/ITPR2/ITPR3
* Diacylglycerol -> PRKCZ/PRKCI; RASGRP1/RASGRP2
* RASGRP1/RASGRP2 -> RAP1A/RAP1B
* RASGRP1/RASGRP2 -> PLA2G4 (indirect effect)
* RAP1A/RAP1B -> APBB1IP
* APBB1IP -> TLN
* TLN -> ITGA2B/ITGB3
* ITGA2B/ITGB3 -> GNA13
* ITGA2B/ITGB3 --- FGA/FGB/FGG
* GNA13 -> SRC
* SRC -> ARHGAP35 (phosphorylation)
* SRC -> FCGR2A
* ARHGAP35 -| RHOA
* FCGR2A -> SYK
* SYK -> PLCG2
* PLCG2 -> D-myo-Inositol 1,4,5-trisphosphate; Diacylglycerol
* PLA2G4 -> Arachidonate
* PRKCZ/PRKCI -> RAP1A/RAP1B
* F2 -> F2R/F2RL3
* F2R/F2RL3 -> GNA13; GNAQ
* ATP -> P2RX1
* STIM1 -> ORAI1 (indirect effect)
* ADP -> P2RX1; P2RY1; P2RY12
* P2RY1 -> GNAQ
* P2RY12 -> GNAI
* GNAI -> PIK3CG/PIK3R5_6
* GNAI -| ADCY1 group (ADCY1, ADCY2, ADCY3, ADCY4, ADCY5, ADCY6, ADCY7, ADCY8, ADCY9)
* ADCY1 group -> 3',5'-Cyclic AMP
* 3',5'-Cyclic AMP -| ITPR1/ITPR2/ITPR3
* 3',5'-Cyclic AMP -> PKA
* PKA -> VASP (phosphorylation)
* VASP -> ACTB_G1
* ACTB_G1 -> ITGA2B/ITGB3
* Calcium cation -> MYLK; RASGRP1/RASGRP2
* MYLK -> MYL12 (phosphorylation)
* FERMT3 -> ITGA2B/ITGB3
* COL1A/COL3A -> GP6; ITGA2/ITGB1
* GP6 --- LYN; FYN; FCER1G
* FCER1G --- SYK
* FCER1G -> PIK3CA_B_D/PIK3R1_2_3
* PIK3CA_B_D/PIK3R1_2_3 -> the complex of LCP2 + BTK + PLCG2; AKT (indirect effect)
* AKT -> NOS3 (phosphorylation)
* NOS3 -> Nitric oxide
* Nitric oxide -> GUCY1A/GUCY1B
* GUCY1A/GUCY1B -> 3',5'-Cyclic GMP
* 3',5'-Cyclic GMP -> PRKG1/PRKG2
* PRKG1/PRKG2 -> P38
* P38 -> ERK
* ERK -> PLA2G4 (indirect effect)
* FYN -> FCER1G (phosphorylation)
* LYN -> FCER1G (phosphorylation)
* ITGA2/ITGB1 -> PIK3CA_B_D/PIK3R1_2_3
* Prostaglandin I2 -> PTGIR
* PTGIR -> GNAS
* GNAS -> ADCY1 group
* Phosphatidylinositol-3,4,5-trisphosphate -> RASGRP1/RASGRP2; AKT
* ADAMTS13 -| VWF
* VWF -> the complex of GP1BA + GP1BB + GP9 + GP5
* the complex of GP1BA + GP1BB + GP9 + GP5 --- LYN
* the complex of GP1BA + GP1BB + GP9 + GP5 -> PIK3CA_B_D/PIK3R1_2_3
* PTGS1 -> Prostaglandin H2; Prostaglandin G2
* TBXAS1 -> Thromboxane A2

Orthologs on the map
* prostaglandin-endoperoxide synthase 1 (PTGS1, COX1, K00509) [EC 1.14.99.1]: human PTGS1
* myosin-light-chain kinase (MYLK, K00907) [EC 2.7.11.18]: human MYLK4, MYLK, MYLK2, MYLK3
* phosphatidylinositol-4,5-bisphosphate 3-kinase catalytic subunit alpha/beta/delta (PIK3CA_B_D, K00922) [EC 2.7.1.153]: human PIK3CA, PIK3CB, PIK3CD, PIK3CG
* coagulation factor II (thrombin) (F2, K01313) [EC 3.4.21.5]: human F2
* thromboxane-A synthase (TBXAS1, CYP5A, K01832) [EC 5.3.99.5]: human TBXAS1
* phosphoinositide-3-kinase regulatory subunit alpha/beta/delta (PIK3R1_2_3, K02649): human P3R3URF-PIK3R3, PIK3R5, PIK3R1, PIK3R2, PIK3R3
* von Willebrand factor (VWF, K03900): human VWF
* fibrinogen alpha chain (FGA, K03903): human FGA
* fibrinogen beta chain (FGB, K03904): human FGB
* fibrinogen gamma chain (FGG, K03905): human FGG
* coagulation factor II (thrombin) receptor (F2R, PAR1, K03914): human F2R
* coagulation factor II (thrombin) receptor-like 3 (F2RL3, PAR4, K04236): human F2RL3
* prostacyclin receptor (PTGIR, K04263): human PTGIR
* thromboxane A2 receptor (TBXA2R, K04264): human TBXA2R
* P2Y purinoceptor 1 (P2RY1, K04270): human P2RY1
* P2Y purinoceptor 12 (P2RY12, K04298): human P2RY12
* protein kinase A (PKA, K04345) [EC 2.7.11.11]: human PRKACA, PRKACB, PRKACG, PRKX; budding yeast TPK1, TPK3, TPK2
* RAS guanyl-releasing protein 1 (RASGRP1, K04350): human RASGRP1
* Ras-related protein Rap-1A (RAP1A, K04353): human RAP1A
* mitogen-activated protein kinase 1/3 (ERK, MAPK1_3, K04371) [EC 2.7.11.24]: human MAPK1, MAPK3; budding yeast FUS3, KSS1
* p38 MAP kinase (P38, K04441) [EC 2.7.11.24]: human MAPK14, MAPK11, MAPK13, MAPK12; budding yeast HOG1
* RAC serine/threonine-protein kinase (AKT, K04456) [EC 2.7.11.1]: human AKT3, AKT1, AKT2
* Ras homolog gene family, member A (RHOA, K04513): human RHOA; budding yeast RHO1
* Rho-associated protein kinase 1 (ROCK1, K04514) [EC 2.7.11.39]: human ROCK1, ROCK2
* guanine nucleotide-binding protein G(i) subunit alpha (GNAI, K04630): human GNAI1, GNAI2, GNAI3; budding yeast GPA2
* guanine nucleotide-binding protein G(s) subunit alpha (GNAS, K04632): human GNAS
* guanine nucleotide-binding protein G(q) subunit alpha (GNAQ, K04634): human GNAQ
* guanine nucleotide-binding protein subunit alpha-13 (GNA13, K04639): human GNA13
* inositol 1,4,5-triphosphate receptor type 1 (ITPR1, K04958): human ITPR1
* inositol 1,4,5-triphosphate receptor type 2 (ITPR2, K04959): human ITPR2
* inositol 1,4,5-triphosphate receptor type 3 (ITPR3, K04960): human ITPR3
* P2X purinoceptor 1 (P2RX1, K05215): human P2RX1
* actin beta/gamma 1 (ACTB_G1, K05692): human ACTB, ACTG1
* tyrosine-protein kinase Fyn (FYN, K05703) [EC 2.7.10.2]: human FYN
* tyrosine-protein kinase Src (SRC, K05704) [EC 2.7.10.2]: human SRC
* integrin beta 1 (ITGB1, CD29, K05719): human ITGB1
* glucocorticoid receptor DNA-binding factor 1 (ARHGAP35, GRLF1, K05732): human ARHGAP35
* tyrosine-protein kinase Lyn (LYN, K05854) [EC 2.7.10.2]: human LYN
* spleen tyrosine kinase (SYK, K05855) [EC 2.7.10.2]: human SYK
* phosphatidylinositol phospholipase C, beta (PLCB, K05858) [EC 3.1.4.11]: human PLCB1, PLCB2, PLCB3, PLCB4
* phosphatidylinositol phospholipase C, gamma-2 (PLCG2, K05859) [EC 3.1.4.11]: human PLCG2
* atypical protein kinase C iota type (PRKCI, K06069) [EC 2.7.11.13]: human PRKCI, PRKCZ
* collagen type I alpha (COL1A, K06236): human COL1A1, COL1A2, COL2A1, COL3A1, COL5A1, COL5A2, COL11A1, COL11A2, COL24A1, COL5A3, COL27A1
* platelet glycoprotein V (GP5, CD42d, K06260): human GP5
* platelet glycoprotein Ib alpha chain (GP1BA, CD42b, K06261): human GP1BA
* platelet glycoprotein Ib beta chain (GP1BB, CD42c, K06262): human GP1BB
* platelet glycoprotein IX (GP9, CD42a, K06263): human GP9
* platelet glycoprotein VI (GP6, K06264): human GP6
* serine/threonine-protein phosphatase PP1 catalytic subunit (PPP1C, K06269) [EC 3.1.3.16]: human PPP1CA, PPP1CB, PPP1CC; budding yeast PPZ2, GLC7, PPZ1, PPQ1
* protein phosphatase 1 regulatory subunit 12A (PPP1R12A, MYPT1, K06270): human PPP1R12A
* talin (TLN, K06271): human TLN1, TLN2
* vasodilator-stimulated phosphoprotein (VASP, K06274): human VASP
* low affinity immunoglobulin gamma Fc receptor II-a (FCGR2A, CD32, K06472): human FCGR2A
* integrin alpha 2B (ITGA2B, CD41, K06476): human ITGA2B
* integrin alpha 2 (ITGA2, CD49b, K06481): human ITGA2
* integrin beta 3 (ITGB3, CD61, K06493): human ITGB3
* lymphocyte cytosolic protein 2 (LCP2, K07361): human LCP2
* Bruton agammaglobulinemia tyrosine kinase (BTK, K07370) [EC 2.7.10.2]: human BTK
* cGMP-dependent protein kinase 1 (PRKG1, K07376) [EC 2.7.11.12]: human PRKG1, PRKG2
* Rho guanine nucleotide exchange factor 12 (ARHGEF12, LARG, K07532): human ARHGEF12
* Ras-related protein Rap-1B (RAP1B, K07836): human RAP1B; budding yeast RSR1
* high affinity immunoglobulin epsilon receptor subunit gamma (FCER1G, K07983): human FCER1G
* adenylate cyclase 1 (ADCY1, K08041) [EC 4.6.1.1]: human ADCY1
* adenylate cyclase 2 (ADCY2, K08042) [EC 4.6.1.1]: human ADCY2
* adenylate cyclase 3 (ADCY3, K08043) [EC 4.6.1.1]: human ADCY3
* adenylate cyclase 4 (ADCY4, K08044) [EC 4.6.1.1]: human ADCY4
* adenylate cyclase 5 (ADCY5, K08045) [EC 4.6.1.1]: human ADCY5
* adenylate cyclase 6 (ADCY6, K08046) [EC 4.6.1.1]: human ADCY6
* adenylate cyclase 7 (ADCY7, K08047) [EC 4.6.1.1]: human ADCY7
* adenylate cyclase 8 (ADCY8, K08048) [EC 4.6.1.1]: human ADCY8
* adenylate cyclase 9 (ADCY9, K08049) [EC 4.6.1.1]: human ADCY9
* synaptosomal-associated protein 23 (SNAP23, K08508): human SNAP25, SNAP23
* vesicle-associated membrane protein 8 (VAMP8, K08512): human VAMP8
* a disintegrin and metalloproteinase with thrombospondin motifs 13 (ADAMTS13, K08627) [EC 3.4.24.87]: human ADAMTS13
* guanylate cyclase soluble subunit alpha (GUCY1A, K12318) [EC 4.6.1.2]: human GUCY1A2, GUCY1A1
* guanylate cyclase soluble subunit beta (GUCY1B, K12319) [EC 4.6.1.2]: human GUCY1B1
* Rho guanine nucleotide exchange factor 1 (ARHGEF1, K12330): human ARHGEF1
* RAS guanyl-releasing protein 2 (RASGRP2, K12361): human RASGRP2
* myosin regulatory light chain 12 (MYL12, K12757): human MYL12B, MYL12A
* nitric-oxide synthase, endothelial (NOS3, K13242) [EC 1.14.13.39]: human NOS3
* calcium release-activated calcium channel protein 1 (ORAI1, K16056): human ORAI1
* stromal interaction molecule 1 (STIM1, K16059): human STIM2, STIM1
* cytosolic phospholipase A2 (PLA2G4, CPLA2, K16342) [EC 3.1.1.4]: human PLA2G4B, PLA2G4E, PLA2G4F, PLA2G4D, PLA2G4A, PLA2G4C, JMJD7-PLA2G4B
* kindlin 3 (FERMT3, KIND3, K17084): human FERMT3
* Rho-associated protein kinase 2 (ROCK2, K17388) [EC 2.7.11.39]: human ROCK2
* amyloid beta A4 precursor protein-binding family B member 1-interacting protein (APBB1IP, RIAM, K17704): human APBB1IP
* atypical protein kinase C zeta type (PRKCZ, K18952) [EC 2.7.11.13]: human PRKCZ
* cGMP-dependent protein kinase 2 (PRKG2, K19477) [EC 2.7.11.12]: human PRKG2
* collagen type III alpha (COL3A, K19720): human COL3A1
* phosphatidylinositol-4,5-bisphosphate 3-kinase catalytic subunit gamma (PIK3CG, K21289) [EC 2.7.1.153]: human PIK3CG
* phosphoinositide-3-kinase regulatory subunit 5/6 (PIK3R5_6, K21290): human PIK3R6, PIK3R5

Compounds
* ATP (C00002)
* ADP (C00008)
* Calcium cation (C00076)
* Diacylglycerol (C00165)
* Arachidonate (C00219)
* Prostaglandin H2 (C00427)
* Nitric oxide (C00533)
* 3',5'-Cyclic AMP (C00575)
* 3',5'-Cyclic GMP (C00942)
* D-myo-Inositol 1,4,5-trisphosphate (C01245)
* Prostaglandin I2 (C01312)
* Thromboxane A2 (C02198)
* Prostaglandin G2 (C05956)
* Phosphatidylinositol-3,4,5-trisphosphate (C05981)

The pathway described above: Platelet activation
KEGG reference pathway map04611
Class: Organismal Systems > Immune system

Platelets play a key and beneficial role for primary hemostasis on the disruption of the integrity of vessel wall. Platelet adhesion and activation at sites of vascular wall injury is initiated by adhesion to adhesive macromolecules, such as collagen and von Willebrand factor (vWF), or by soluble platelet agonists, such as ADP, thrombin, and thromboxane A2. Different receptors are stimulated by various agonists, almost converging in increasing intracellular Ca2+ concentration that stimulate platelet shape change and granule secretion and ultimately induce the "inside-out" signaling process leading to activation of the ligand-binding function of integrin alpha IIb beta 3. Binding of alpha IIb beta 3 to its ligands, mainly fibrinogen, mediates platelet adhesion and aggregation and triggers "outside-in" signaling, resulting in platelet spreading, additional granule secretion, stabilization of platelet adhesion and aggregation, and clot retraction.

Related pathways
* Arachidonic acid metabolism (map00590)
* Rap1 signaling pathway (map04015)
* Calcium signaling pathway (map04020)
* PI3K-Akt signaling pathway (map04151)
* Complement and coagulation cascades (map04610)
* Renal cell carcinoma (map05211)

Cross-references
* GO: 0030168

References
* Li Z et al. Signaling during platelet adhesion and activation. Arterioscler Thromb Vasc Biol 30:2341-9 (2010) doi:10.1161/ATVBAHA.110.207522
* Broos K et al. Blood platelet biochemistry. Thromb Res 129:245-9 (2012) doi:10.1016/j.thromres.2011.11.002
* Jurk K and Kehrel BE. Platelets: physiology and biochemistry. Semin Thromb Hemost 31:381-92 (2005) doi:10.1055/s-2005-916671
* Offermanns S. Activation of platelet function through G protein-coupled receptors. Circ Res 99:1293-304 (2006) doi:10.1161/01.RES.0000251742.71301.16
* Varga-Szabo D et al. Cell adhesion mechanisms in platelets. Arterioscler Thromb Vasc Biol 28:403-12 (2008) doi:10.1161/ATVBAHA.107.150474
* Yin H et al. Src family tyrosine kinase Lyn mediates VWF/GPIb-IX-induced platelet activation via the cGMP signaling pathway. Blood 112:1139-46 (2008) doi:10.1182/blood-2008-02-140970
* Bergmeier W and Stefanini L. Novel molecules in calcium signaling in platelets. J Thromb Haemost 7 Suppl 1:187-90 (2009) doi:10.1111/j.1538-7836.2009.03379.x
* Cifuni SM et al. CalDAG-GEFI and protein kinase C represent alternative pathways leading to activation of integrin alphaIIbbeta3 in platelets. Blood 112:1696-703 (2008) doi:10.1182/blood-2008-02-139733
* Heemskerk JW et al. Platelet-based coagulation: different populations, different functions. J Thromb Haemost 11:2-16 (2013) doi:10.1111/jth.12045
* Rivera J et al. Platelet receptors and signaling in the dynamics of thrombus formation. Haematologica 94:700-11 (2009) doi:10.3324/haematol.2008.003178
* Banno A and Ginsberg MH. Integrin activation. Biochem Soc Trans 36:229-34 (2008) doi:10.1042/BST0360229
* Angiolillo DJ and Ferreiro JL. Platelet adenosine diphosphate P2Y12 receptor antagonism: benefits and limitations of current treatment strategies and future directions. Rev Esp Cardiol 63:60-76 (2010) doi:10.1016/s1885-5857(10)70010-4
* Joo SJ. Mechanisms of Platelet Activation and Integrin alphaIIbeta3. Korean Circ J 42:295-301 (2012) doi:10.4070/kcj.2012.42.5.295
* Harper MT and Poole AW. Diverse functions of protein kinase C isoforms in platelet activation and thrombus formation. J Thromb Haemost 8:454-62 (2010) doi:10.1111/j.1538-7836.2009.03722.x
* Fitch-Tewfik JL and Flaumenhaft R. Platelet granule exocytosis: a comparison with chromaffin cells. Front Endocrinol (Lausanne) 4:77 (2013) doi:10.3389/fendo.2013.00077
* Boylan B et al. Identification of FcgammaRIIa as the ITAM-bearing receptor mediating alphaIIbbeta3 outside-in integrin signaling in human platelets. Blood 112:2780-6 (2008) doi:10.1182/blood-2008-02-142125
* PubMed ids linked to this entry: 16149014, 17158345, 18174460, 18363565, 18544684, 18550847, 18641368, 19286885, 19630797, 20002545, 20089227, 21071698, 22119499, 22701130, 23106920, 23805129
